Potential role in the control of metabolism

Organism: Bacillus subtilis 168
Source: SubtiWiki functional category

Genes and their functions:
- rfaA : control of fatty acid biosynthesis
- rfaB (BSU_15830): unknown
- yjlC (BSU_12280): unknown

Parent categories: Groups of genes > Strongly expressed understudied proteins
